# D-Galactoside
KEGG compound C02023

Properties:
  Formula: C6H11O6R

Cross-references:
  PubChem:
